HBEGF
Organism: Homo sapiens
Identifier: Q99075
Protein name: Proheparin-binding EGF-like growth factor

Regulation collected from pathway and interaction resources:
1. ADAM17 (Disintegrin and metalloproteinase domain-containing protein 17) activates HBEGF [ACSN, SIGNOR; PMID 16054021, 18372913, 26284334]
2. EGFR (Epidermal growth factor receptor) acts on HBEGF [BioGRID, CellCall, CellPhoneDB, HPRD, IntAct, PhosphoPoint, Wang; PMID 12725245, 28988771, 9135143]
3. MMP1 (Interstitial collagenase) activates HBEGF [Cellinker, SIGNOR; PMID 25249545, 20946474]
4. CD6 (T-cell differentiation antigen CD6) acts on HBEGF [Cellinker; PMID 32589946]
5. ERBB4 (Receptor tyrosine-protein kinase erbB-4) acts on HBEGF [CellCall, HPRD, PhosphoPoint, Wang; PMID 9135143]
6. MMP3 (Stromelysin-1) activates HBEGF [SIGNOR; PMID 11043579]
7. Signalling regulators without a cited paper, each activates HBEGF: CFB [Cui2007, Wang]; GPC1, MMP24, MMP25 [KEGG]; MMP2 [KEGG, Wang]; MMP9 [Wang]
8. SP1 (Transcription factor Sp1) induces transcription of HBEGF [ExTRI, GEREDB, PAZAR, TRRUST, DoRothEA confidence D; PMID 15761212, 19201846, 22641673, 14764442]
9. MYOD1 (Myoblast determination protein 1) induces transcription of HBEGF [ExTRI, GEREDB, TRRUST, DoRothEA confidence D; PMID 22641673, 7629148]
10. WT1 (Wilms tumor protein) induces transcription of HBEGF [TRRUST, DoRothEA confidence D; PMID 17430890, 22641673]
11. AR (Androgen receptor) regulates transcription of HBEGF [HTRIdb; PMID 20610535]
12. CDX2 (Homeobox protein CDX-2) induces transcription of HBEGF [ExTRI, NTNU.Curated; PMID 12223343]
13. EGR1 (Early growth response protein 1) induces transcription of HBEGF [ARACNe-GTEx, ExTRI, NTNU.Curated, PAZAR, DoRothEA confidence D; PMID 20190820]
14. ETS2 (Protein C-ets-2) induces transcription of HBEGF [ARACNe-GTEx, ExTRI, NTNU.Curated, RegNetwork, TRED, DoRothEA confidence D; PMID 9111309]
15. FOXP3 (Forkhead box protein P3) regulates transcription of HBEGF [HTRIdb; PMID 20554955]
16. HIF1A (Hypoxia-inducible factor 1-alpha) induces transcription of HBEGF [TRRUST, DoRothEA confidence D; PMID 22641673]
17. NFKB1 (Nuclear factor NF-kappa-B p105 subunit) induces transcription of HBEGF [TRRUST, DoRothEA confidence D; PMID 22641673]
18. PDX1 (Pancreas/duodenum homeobox protein 1) induces transcription of HBEGF [ExTRI, NTNU.Curated; PMID 9360990]
19. PPARD (Peroxisome proliferator-activated receptor delta) induces transcription of HBEGF [ExTRI, NTNU.Curated; PMID 17637826]
20. RELA (Transcription factor p65) induces transcription of HBEGF [TRRUST, DoRothEA confidence D; PMID 22641673]
21. RUNX2 (Runt-related transcription factor 2) represses transcription of HBEGF [ExTRI, NTNU.Curated; PMID 24136232]
22. SNAI1 (Zinc finger protein SNAI1) induces transcription of HBEGF [ARACNe-GTEx, TRRUST, DoRothEA confidence A; PMID 22641673]
23. SP3 (Transcription factor Sp3) induces transcription of HBEGF [TRRUST, DoRothEA confidence D; PMID 22641673]
24. SP4 (Transcription factor Sp4) regulates transcription of HBEGF [PAZAR; PMID 14764442]
25. TP53 (Cellular tumor antigen p53) induces transcription of HBEGF [ExTRI, NTNU.Curated; PMID 11296226]
26. hsa-miR-132 targets the mRNA of HBEGF [miRTarBase; PMID 21853268, 22310291]
27. hsa-miR-194-5p targets the mRNA of HBEGF [miRTarBase; PMID 20979124]
28. hsa-miR-96 targets the mRNA of HBEGF [miRTarBase; PMID 33973871]
29. Small molecules without a cited paper, each acts on HBEGF: 11626560, 135565923, 49803313, 49806720, 56960363, 57379345, 68165256, 71731823 [CancerDrugsDB]
30. Binding partners, no direction known: BAG1 [HPRD, Lit-BM-17; PMID 11340068]; ZBTB16 [BioGRID, HINT, HPRD, Lit-BM-17; PMID 15219838, 14597771]

Intercellular roles and location: adhesion, cell adhesion, cell surface, cell surface ligand, extracellular, intracellular, ligand, plasma membrane, plasma membrane transmembrane, secreted, transmembrane, transmembrane predicted
SignaLink pathways: Receptor tyrosine kinase